Pathway figure: Role of RUNX Family Transcription Factors in DNA Damage Response
Paper: Role of RUNX Family Transcription Factors in DNA Damage Response. Ann Sanoji Samarakkody, et al. Mol Cells. 2020 Feb 29;43(2):99-106. PMC7057837, F3
Text mining of the figure suggests these Homo sapiens genes: ATR, PARP1, BLM, RUNX1, RUNX3, FANCD2, FANCI

Caption: In response to DNA fork stalling at ICLs during the S phase of cell cycle, ATR and PARP1 are activated, which induces RUNX poly(ADP-ribosyl) ation and its interaction with BLM helicase. This leads to efficient recruitment of FANCD2-FANCI onto the ICLs for repair. Data from the article of (Cell Rep. 24, 1747-1755) in accordance with the Attribution-NonCommercial-NoDerivatives 4.0 International (CC BY-NC-ND 4.0) license.
